7,8-dihydroxycoumarin + S-adenosyl-L-methionine = 7-hydroxy-8-methoxycoumarin + S-adenosyl-L-homocysteine + H(+)
Rhea reaction RHEA:68960

Left side:
- 7,8-dihydroxycoumarin: CHEBI:17313; formula C9H6O4, charge 0; SMILES O=c1ccc2ccc(O)c(O)c2o1
- S-adenosyl-L-methionine [S-adenosyl-L-methionine zwitterion]: CHEBI:59789; formula C15H23N6O5S, charge 1; SMILES C[S+](CC[C@H]([NH3+])C(=O)[O-])C[C@H]1O[C@@H](n2cnc3c(N)ncnc32)[C@H](O)[C@@H]1O
Right side:
- 7-hydroxy-8-methoxycoumarin: CHEBI:180544; formula C10H8O4, charge 0; SMILES COc1c(O)ccc2ccc(=O)oc12
- S-adenosyl-L-homocysteine [S-adenosyl-L-homocysteine zwitterion]: CHEBI:57856; formula C14H20N6O5S, charge 0; SMILES Nc1ncnc2c1ncn2[C@@H]1O[C@H](CSCC[C@H]([NH3+])C(=O)[O-])[C@@H](O)[C@H]1O
- H(+) [hydron]: CHEBI:15378; formula H, charge 1; SMILES [H+]
Reaction SMILES (left to right): O=C1C=CC2=C(O1)C(O)=C(O)C=C2.C[S+](CC[C@H]([NH3+])C(=O)[O-])C[C@H]1O[C@@H](N2C=NC3=C2N=CN=C3N)[C@H](O)[C@@H]1O>>COC1=C(O)C=CC2=C1OC(=O)C=C2.NC1=NC=NC2=C1N=CN2[C@@H]1O[C@H](CSCC[C@H]([NH3+])C(=O)[O-])[C@@H](O)[C@H]1O.[H+]
Status: approved, chemically balanced.
Gene Ontology function: GO:0102358 daphnetin-8-O-methyltransferase activity
Cross-references: MetaCyc RXN-13448

Enzymes curated in Swiss-Prot (1 proteins, 1 organisms):
- Secale cereale (Rye): OMT1, Daphnetin O-methyltransferase 1 (Q84XW5; physiological direction left-to-right; experimental; PMID:12480941)

Literature: PMID:12480941
